Relations of Homo sapiens CRISPLD1 in Comparative Toxicogenomics Database, through Pathway Commons
This database curates links between chemicals and genes. Its gene-to-gene pairs are inferred by rule, often only because both genes are linked to the same chemical, so the cited papers may not show a direct effect.

CRISPLD1 has its expression controlled by NOG [PMID 27188386].
CRISPLD1 is affected by 17alpha-ethynylestradiol [PMID 18936297]; 17beta-estradiol [PMID 23019147]; CGP 52608 [PMID 28238834]; Licochalcone B [PMID 33647349]; N(alpha)-methyl-L-tryptophan [PMID 31054353]; aflatoxin B1 [PMID 20106945]; all-trans-retinoic acid [PMID 23724009]; aristolochic acid A [PMID 33212167]; benzo[a]pyrene diol epoxide I [PMID 19150397]; bisphenol A [PMID 31601247]; calcitriol [PMID 16002434]; cyclosporin A [PMID 20106945]; dorsomorphin [PMID 27188386]; doxorubicin [PMID 29803840]; fonofos [PMID 22847954]; fulvestrant [PMID 31601247]; genistein [PMID 23019147]; nickel atom [PMID 24768652, 25583101]; panobinostat [PMID 26272509, 27188386]; paracetamol [PMID 29067470]; parathion [PMID 22847954]; perfluorooctane-1-sulfonic acid [PMID 25812627]; perfluorooctanoic acid [PMID 25812627]; phenylmercury acetate [PMID 26272509, 27188386]; sodium arsenite [PMID 22714537].
CRISPLD1 is affected by terbufos [PMID 22847954]; trichostatin A [PMID 24935251, 26272509, 27188386]; valproic acid [PMID 23179753, 24383497, 24935251, 25979313, 26272509, 27188386 and 2 more].
CRISPLD1 is in a complex with RORA.